Enzyme: ent-cassa-12,15-diene 11-hydroxylase
EC 1.14.14.112
Class: Oxidoreductases > Acting on paired donors, with incorporation or reduction of molecular oxygen > With reduced flavin or flavoprotein as one donor, and incorporation of one atom of oxygen into the other donor
Systematic name: ent-cassa-12,15-diene,[reduced NADPH---hemoprotein reductase]:oxygen 11-oxidoreductase
Also called: ent-cassadiene C11alpha-hydroxylase; CYP76M7

## Reaction
* ent-cassa-12,15-diene + O2 + [reduced NADPH---hemoprotein reductase] = ent-11beta-hydroxycassa-12,15-diene + [oxidized NADPH---hemoprotein reductase] + H2O

## Reactions in KEGG
* ent-Cassa-12,15-diene + Oxygen + [Reduced NADPH---hemoprotein reductase] <=> ent-11beta-Hydroxycassa-12,15-diene + [Oxidized NADPH---hemoprotein reductase] + H2O (R09866)

## Substrates
* ent-cassa-12,15-diene; O2; [reduced NADPH---hemoprotein reductase]

## Products
* ent-11beta-hydroxycassa-12,15-diene; [oxidized NADPH---hemoprotein reductase]; H2O

## Pathways
* Diterpenoid biosynthesis (map00904)
* Biosynthesis of secondary metabolites (map01110)

## Comment
* A cytochrome P-450 (heme-thiolate) protein. The enzyme from rice (Oryza sativa) is involved in the biosynthesis of the antifungal phytocassanes.

## Orthologs
* ent-cassa-12,15-diene 11-hydroxylase / oryzalexin D synthase (CYP76M7_8, K16084)

## History
* EC 1.14.14.112 created 2012 as EC 1.14.13.145, transferred 2018 to EC 1.14.14.112

## References
* Swaminathan S et al. CYP76M7 is an ent-cassadiene C11alpha-hydroxylase defining a second multifunctional diterpenoid biosynthetic gene cluster in rice. Plant Cell 21:3315-25 (2009) PMID:19825834
